Glutaredoxin domain containing
Organism: Homo sapiens
Source: HGNC, mainclass

Members (9):
1. GLRX, GLRX2, GLRX3, GLRX5, GRXCR1, GRXCR2, PTGES2, TXNRD1, TXNRD3